SEMA3C
Organism: Homo sapiens
Protein name: Semaphorin-3C

Receptors in cell-cell communication lists:
1. NRP2 (Neuropilin-2): listed by Baccin 2019 (via LIANA), CellPhoneDB (via LIANA), CellPhoneDB v5, CellTalkDB, ConnectomeDB2025, EMBRACE (via LIANA), HPMR (via LIANA), ICELLNET (via LIANA), ICELLNET v2, LRdb, NicheNet v1, NicheNet v2, OmniPath ligrecextra, Ramilowski 2015, Raredon 2019, connectomeDB2020, iTALK; Signaling by Semaphorin; ligand-receptor; Semaphorin; secreted ligand; inferred from the human pair; literature supported; stimulation; Semaphorins; PMID 29067024, 10196546, 9331348, 16816121
2. PLXND1 (Plexin-D1): listed by Baccin 2019 (via LIANA), CellChatDB (via LIANA), CellChatDB v2, CellTalkDB, Cellinker (via LIANA), ConnectomeDB2025, EMBRACE (via LIANA), LRdb, NicheNet v2, OmniPath ligrecextra, Ramilowski 2015, connectomeDB2020, iTALK; SEMA3 signalling; secreted signaling; secreted ligand; literature supported; PMID 27533782, 15239958, 26194913, 27439112
3. NRP1 (Neuropilin-1): listed by Baccin 2019 (via LIANA), CellTalkDB, ConnectomeDB2025, EMBRACE (via LIANA), LRdb, NicheNet v1, NicheNet v2, OmniPath ligrecextra, Ramilowski 2015, connectomeDB2020, iTALK; secreted ligand; literature supported; predicted; PMID 9331348, 26053665, 26194913, 9883722
4. NRP2+PLXNA1: listed by CellChatDB (via LIANA), CellChatDB v2, Cellinker (via LIANA), LIANA consensus; SEMA3 signalling; secreted signaling; PMID 27533782
5. NRP2+PLXNA2: listed by CellChatDB (via LIANA), CellChatDB v2, Cellinker (via LIANA), LIANA consensus; SEMA3 signalling; secreted signaling; PMID 27533782
6. NRP2+PLXNA3: listed by CellChatDB (via LIANA), CellChatDB v2, Cellinker (via LIANA), LIANA consensus; SEMA3 signalling; secreted signaling; PMID 27533782
7. NRP2+PLXNA4: listed by CellChatDB (via LIANA), CellChatDB v2, Cellinker (via LIANA), LIANA consensus; SEMA3 signalling; secreted signaling; PMID 27533782
8. NRP1+NRP2+PLXND1: listed by CellChatDB (via LIANA), CellChatDB v2, LIANA consensus; SEMA3 signalling; secreted signaling; PMID 27533782
9. NRP1+PLXNA1: listed by CellChatDB (via LIANA), CellChatDB v2, LIANA consensus; SEMA3 signalling; secreted signaling; PMID 27533782
10. NRP1+PLXNA2: listed by CellChatDB (via LIANA), CellChatDB v2, LIANA consensus; SEMA3 signalling; secreted signaling; PMID 27533782
11. NRP1+PLXNA3: listed by CellChatDB (via LIANA), CellChatDB v2, LIANA consensus; SEMA3 signalling; secreted signaling; PMID 27533782
12. NRP1+PLXNA4: listed by CellChatDB (via LIANA), CellChatDB v2, LIANA consensus; SEMA3 signalling; secreted signaling; PMID 27533782
13. PLXNA4 (Plexin-A4): listed by ConnectomeDB2025, NicheNet v2; PMID 29661844
14. NRP1+NRP2: listed by Cellinker (via LIANA)
15. NRP1+PLXND1: listed by ICELLNET v2; Semaphorin; PMID 26194913
16. PLXNA1 (Plexin-A1): listed by NicheNet v2
17. PLXNA2 (Plexin-A2): listed by NicheNet v2
18. PLXNA3 (Plexin-A3): listed by NicheNet v2
19. PLXNB1 (Plexin-B1): listed by ConnectomeDB2025; PMID 29348142